iEC1364_W: Cell Envelope Biosynthesis
Organism: Escherichia coli W
131 reactions and 49 genes.
The model file names no subsystems; reactions are grouped by the subsystem or pathway that their identifiers have in BiGG, VMH, KEGG or MetaCyc, so a group may be only a fragment of its pathway.

1. D-alanine-D-alanine ligase (reversible), EC 6.3.2.4
   2 D-Alanine + ATP <=> ADP + D-Alanyl-D-alanine + H+ + Phosphate  (cytosol)
   Genes: ddlA [ECW_m0451] or ddlB [ECW_m0091]

2. UDP-N-acetylmuramoyl-L-alanyl-D-glutamyl-meso-2,6-diaminopimeloyl-D-alanyl-D-alanine synthetase, EC 6.3.2.10
   D-Alanyl-D-alanine + ATP + UDP-N-acetylmuramoyl-L-alanyl-D-gamma-glutamyl-meso-2,6-diaminopimelate => ADP + H+ + Phosphate + UDP-N-acetylmuramoyl-L-alanyl-D-glutamyl-meso-2,6-diaminopimeloyl-D-alanyl-D-alanine  (cytosol)
   Genes: murF [ECW_m0085]

3. Phospho-N-acetylmuramoyl-pentapeptide-transferase (meso-2,6-diaminopimelate), EC 2.7.8.13
   Undecaprenyl phosphate + UDP-N-acetylmuramoyl-L-alanyl-D-glutamyl-meso-2,6-diaminopimeloyl-D-alanyl-D-alanine => Undecaprenyl-diphospho-N-acetylmuramoyl-L-alanyl-D-glutamyl-meso-2,6-diaminopimeloyl-D-alanyl-D-alanine + UMP  (cytosol)
   Genes: mraY [ECW_m0086]

4. UDP-N-acetylglucosamine-N-acetylmuramyl-(pentapeptide)pyrophosphoryl-undecaprenol N-acetylglucosamine transferase, EC 2.4.1.227
   UDP-N-acetyl-D-glucosamine + Undecaprenyl-diphospho-N-acetylmuramoyl-L-alanyl-D-glutamyl-meso-2,6-diaminopimeloyl-D-alanyl-D-alanine => H+ + Undecaprenyl-diphospho-N-acetylmuramoyl-(N-acetylglucosamine)-L-ala-D-glu-meso-2,6-diaminopimeloyl-D-ala-D-ala + UDP  (cytosol)
   Genes: murG [ECW_m0089]

5. 3-oxoacyl-[acyl-carrier-protein] reductase (n-C4:0), EC 1.1.1.100
   Acetoacetyl-ACP + H+ + NADPH <=> (3R)-3-Hydroxyacyl-[acyl-carrier protein] + NADP+  (cytosol)
   Genes: fabG [ECW_m1201]

6. 3-hydroxyacyl-[acyl-carrier-protein] dehydratase (n-C4:0), EC 4.2.1.58
   (3R)-3-Hydroxyacyl-[acyl-carrier protein] => But-2-enoyl-[acyl-carrier protein] + H2O  (cytosol)
   Genes: fabA [ECW_m1064] or fabZ [ECW_m0176]

7. Enoyl-[acyl-carrier-protein] reductase (NADH) (n-C4:0), EC 2.3.1.-
   But-2-enoyl-[acyl-carrier protein] + H+ + NADH => Butyryl-ACP (n-C4:0ACP) + NAD+  (cytosol)
   Genes: fabI [ECW_m1384]

8. 3-oxoacyl-[acyl-carrier-protein] synthase (n-C6:0), EC 2.3.1.86
   Butyryl-ACP (n-C4:0ACP) + H+ + Malonyl-[acyl-carrier protein] => 3-Oxohexanoyl-[acyl-carrier protein] + Acyl carrier protein + CO2  (cytosol)
   Genes: fabF [ECW_m1203] or fabB [ECW_m2512]

9. 3-oxoacyl-[acyl-carrier-protein] reductase (n-C6:0), EC 2.3.1.86, 2.3.1.-, 2.3.1.85, 1.1.1.100
   3-Oxohexanoyl-[acyl-carrier protein] + H+ + NADPH <=> (R)-3-Hydroxyhexanoyl-[acyl-carrier protein] + NADP+  (cytosol)
   Genes: fabG [ECW_m1201]

10. 3-hydroxyacyl-[acyl-carrier-protein] dehydratase (n-C6:0), EC 2.3.1.85, 4.2.1.58, 2.3.1.86, 4.2.1.59, 2.3.1.-
   (R)-3-Hydroxyhexanoyl-[acyl-carrier protein] => H2O + Trans-Hex-2-enoyl-[acyl-carrier protein]  (cytosol)
   Genes: fabA [ECW_m1064] or fabZ [ECW_m0176]

11. Enoyl-[acyl-carrier-protein] reductase (NADH) (n-C6:0), EC 2.3.1.-
   H+ + NADH + Trans-Hex-2-enoyl-[acyl-carrier protein] => Hexanoyl-ACP (n-C6:0ACP) + NAD+  (cytosol)
   Genes: fabI [ECW_m1384]

12. 3-oxoacyl-[acyl-carrier-protein] synthase (n-C8:0), EC 2.3.1.86
   H+ + Hexanoyl-ACP (n-C6:0ACP) + Malonyl-[acyl-carrier protein] => 3-Oxooctanoyl-[acyl-carrier protein] + Acyl carrier protein + CO2  (cytosol)
   Genes: fabB [ECW_m2512] or fabF [ECW_m1203]

13. 3-oxoacyl-[acyl-carrier-protein] reductase (n-C8:0), EC 2.3.1.86, 2.3.1.-, 2.3.1.85, 1.1.1.100
   3-Oxooctanoyl-[acyl-carrier protein] + H+ + NADPH <=> (R)-3-Hydroxyoctanoyl-[acyl-carrier protein] + NADP+  (cytosol)
   Genes: fabG [ECW_m1201]

14. 3-hydroxyacyl-[acyl-carrier-protein] dehydratase (n-C8:0), EC 2.3.1.85, 4.2.1.58, 2.3.1.86, 4.2.1.61, 4.2.1.59, 2.3.1.-
   (R)-3-Hydroxyoctanoyl-[acyl-carrier protein] => H2O + Trans-Oct-2-enoyl-[acyl-carrier protein]  (cytosol)
   Genes: fabA [ECW_m1064] or fabZ [ECW_m0176]

15. Enoyl-[acyl-carrier-protein] reductase (NADH) (n-C8:0), EC 2.3.1.-
   H+ + NADH + Trans-Oct-2-enoyl-[acyl-carrier protein] => NAD+ + Octanoyl-ACP (n-C8:0ACP)  (cytosol)
   Genes: fabI [ECW_m1384]

16. 3-oxoacyl-[acyl-carrier-protein] synthase (n-C10:0), EC 2.3.1.86
   H+ + Malonyl-[acyl-carrier protein] + Octanoyl-ACP (n-C8:0ACP) => 3-Oxodecanoyl-[acyl-carrier protein] + Acyl carrier protein + CO2  (cytosol)
   Genes: fabB [ECW_m2512] or fabF [ECW_m1203]

17. 3-oxoacyl-[acyl-carrier-protein] reductase (n-C10:0), EC 2.3.1.86, 2.3.1.-, 2.3.1.85, 1.1.1.100
   3-Oxodecanoyl-[acyl-carrier protein] + H+ + NADPH <=> (R)-3-Hydroxydecanoyl-[acyl-carrier protein] + NADP+  (cytosol)
   Genes: fabG [ECW_m1201]

18. 3-hydroxyacyl-[acyl-carrier-protein] dehydratase (n-C10:0), EC 2.3.1.85, 4.2.1.58, 4.2.1.60, 2.3.1.86, 4.2.1.61, 4.2.1.59, 2.3.1.-
   (R)-3-Hydroxydecanoyl-[acyl-carrier protein] => H2O + Trans-Dec-2-enoyl-[acyl-carrier protein]  (cytosol)
   Genes: fabA [ECW_m1064] or fabZ [ECW_m0176]

19. Enoyl-[acyl-carrier-protein] reductase (NADH) (n-C10:0), EC 2.3.1.-
   H+ + NADH + Trans-Dec-2-enoyl-[acyl-carrier protein] => Decanoyl-ACP (n-C10:0ACP) + NAD+  (cytosol)
   Genes: fabI [ECW_m1384]

20. 3-oxoacyl-[acyl-carrier-protein] synthase (n-C12:0), EC 2.3.1.86
   Decanoyl-ACP (n-C10:0ACP) + H+ + Malonyl-[acyl-carrier protein] => 3-Oxododecanoyl-[acyl-carrier protein] + Acyl carrier protein + CO2  (cytosol)
   Genes: fabF [ECW_m1203] or fabB [ECW_m2512]

21. 3-oxoacyl-[acyl-carrier-protein] reductase (n-C12:0), EC 2.3.1.86, 2.3.1.-, 2.3.1.85, 1.1.1.100
   3-Oxododecanoyl-[acyl-carrier protein] + H+ + NADPH <=> (R)-3-Hydroxydodecanoyl-[acyl-carrier protein] + NADP+  (cytosol)
   Genes: fabG [ECW_m1201]

22. 3-hydroxyacyl-[acyl-carrier-protein] dehydratase (n-C12:0), EC 2.3.1.85, 4.2.1.58, 4.2.1.60, 2.3.1.86, 4.2.1.61, 4.2.1.59, 2.3.1.-
   (R)-3-Hydroxydodecanoyl-[acyl-carrier protein] => H2O + Trans-Dodec-2-enoyl-[acyl-carrier protein]  (cytosol)
   Genes: fabZ [ECW_m0176] or fabA [ECW_m1064]

23. Enoyl-[acyl-carrier-protein] reductase (NADH) (n-C12:0), EC 2.3.1.-
   H+ + NADH + Trans-Dodec-2-enoyl-[acyl-carrier protein] => Dodecanoyl-ACP (n-C12:0ACP) + NAD+  (cytosol)
   Genes: fabI [ECW_m1384]

24. 3-oxoacyl-[acyl-carrier-protein] synthase (n-C14:0), EC 2.3.1.86
   Dodecanoyl-ACP (n-C12:0ACP) + H+ + Malonyl-[acyl-carrier protein] => 3-Oxotetradecanoyl-[acyl-carrier protein] + Acyl carrier protein + CO2  (cytosol)
   Genes: fabB [ECW_m2512] or fabF [ECW_m1203]

25. 3-oxoacyl-[acyl-carrier-protein] reductase (n-C14:0), EC 2.3.1.86, 2.3.1.-, 2.3.1.85, 1.1.1.100
   3-Oxotetradecanoyl-[acyl-carrier protein] + H+ + NADPH <=> (R)-3-Hydroxytetradecanoyl-[acyl-carrier protein] + NADP+  (cytosol)
   Genes: fabG [ECW_m1201]

26. 3-hydroxyacyl-[acyl-carrier-protein] dehydratase (n-C14:0), EC 2.3.1.85, 2.3.1.86, 4.2.1.61, 4.2.1.59, 2.3.1.-
   (R)-3-Hydroxytetradecanoyl-[acyl-carrier protein] => H2O + Trans-Tetradec-2-enoyl-[acyl-carrier protein]  (cytosol)
   Genes: fabA [ECW_m1064] or fabZ [ECW_m0176]

27. Enoyl-[acyl-carrier-protein] reductase (NADH) (n-C14:0), EC 2.3.1.-
   H+ + NADH + Trans-Tetradec-2-enoyl-[acyl-carrier protein] => Myristoyl-ACP (n-C14:0ACP) + NAD+  (cytosol)
   Genes: fabI [ECW_m1384]

28. 3-oxoacyl-[acyl-carrier-protein] synthase (n-C16:0), EC 2.3.1.86
   H+ + Malonyl-[acyl-carrier protein] + Myristoyl-ACP (n-C14:0ACP) => 3-Oxohexadecanoyl-[acyl-carrier protein] + Acyl carrier protein + CO2  (cytosol)
   Genes: fabB [ECW_m2512] or fabF [ECW_m1203]

29. 3-oxoacyl-[acyl-carrier-protein] reductase (n-C16:0), EC 2.3.1.86, 2.3.1.-, 2.3.1.85, 1.1.1.100
   3-Oxohexadecanoyl-[acyl-carrier protein] + H+ + NADPH <=> R-3-hydroxypalmitoyl-[acyl-carrier protein] + NADP+  (cytosol)
   Genes: fabG [ECW_m1201]

30. 3-hydroxyacyl-[acyl-carrier-protein] dehydratase (n-C16:0), EC 2.3.1.85, 2.3.1.86, 4.2.1.61, 4.2.1.59, 2.3.1.-
   R-3-hydroxypalmitoyl-[acyl-carrier protein] => H2O + Trans-Hexadec-2-enoyl-[acyl-carrier protein]  (cytosol)
   Genes: fabA [ECW_m1064] or fabZ [ECW_m0176]

31. Enoyl-[acyl-carrier-protein] reductase (NADH) (n-C16:0), EC 1.3.1.9
   H+ + NADH + Trans-Hexadec-2-enoyl-[acyl-carrier protein] => NAD+ + Palmitoyl-ACP (n-C16:0ACP)  (cytosol)
   Genes: fabI [ECW_m1384]

32. 3-oxoacyl-[acyl-carrier-protein] synthase (n-C18:0), EC 2.3.1.41
   H+ + Malonyl-[acyl-carrier protein] + Palmitoyl-ACP (n-C16:0ACP) => 3-Oxooctadecanoyl-[acyl-carrier protein] + Acyl carrier protein + CO2  (cytosol)
   Genes: fabF [ECW_m1203] or fabB [ECW_m2512]

33. 3-oxoacyl-[acyl-carrier-protein] reductase (n-C18:0), EC 1.1.1.100
   3-Oxooctadecanoyl-[acyl-carrier protein] + H+ + NADPH <=> (R)-3-Hydroxyoctadecanoyl-[acyl-carrier protein] + NADP+  (cytosol)
   Genes: fabG [ECW_m1201]

34. 3-hydroxyacyl-[acyl-carrier-protein] dehydratase (n-C18:0), EC 4.2.1.61, 4.2.1.-, 2.3.1.-
   (R)-3-Hydroxyoctadecanoyl-[acyl-carrier protein] => H2O + Trans-octadec-2-enoyl-[acyl-carrier protein]  (cytosol)
   Genes: fabA [ECW_m1064] or fabZ [ECW_m0176]

35. Enoyl-[acyl-carrier-protein] reductase (NADH) (n-C18:0), EC 1.3.1.9
   H+ + NADH + Trans-octadec-2-enoyl-[acyl-carrier protein] => NAD+ + Octadecanoyl-ACP (n-C18:0ACP)  (cytosol)
   Genes: fabI [ECW_m1384]

36. Enoyl-[acyl-carrier-protein] reductase (NADPH) (n-C18:0), EC 1.3.1.10
   H+ + NADPH + Trans-octadec-2-enoyl-[acyl-carrier protein] => NADP+ + Octadecanoyl-ACP (n-C18:0ACP)  (cytosol)
   Genes: fabI [ECW_m1384]

37. Acyl-[acyl-carrier-protein] synthetase (n-C14:0), EC 6.2.1.20
   Acyl carrier protein + ATP + Tetradecanoate (n-C14:0) => AMP + Myristoyl-ACP (n-C14:0ACP) + Diphosphate  (cytosol)
   Genes: aas [ECW_m3079] and acpP [ECW_m1202]

38. Fatty-acyl-ACP hydrolase, EC 3.1.2.14
   H2O + Myristoyl-ACP (n-C14:0ACP) => Acyl carrier protein + H+ + Tetradecanoate (n-C14:0)  (cytosol)
   Genes: acpH [ECW_m0473]

39. Acyl-[acyl-carrier-protein] synthetase  (n-C14:1), EC 6.2.1.20
   Acyl carrier protein + ATP + Tetradecenoate (n-C14:1) => AMP + Diphosphate + Cis-tetradec-7-enoyl-[acyl-carrier protein] (n-C14:1)  (cytosol)
   Genes: aas [ECW_m3079] and acpP [ECW_m1202]

40. 3-oxoacyl-[acyl-carrier-protein] synthase (n-C16:1), EC 2.3.1.41
   H+ + Malonyl-[acyl-carrier protein] + Cis-tetradec-7-enoyl-[acyl-carrier protein] (n-C14:1) => 3-oxo-cis-palm-9-eoyl-[acyl-carrier protein] + Acyl carrier protein + CO2  (cytosol)
   Genes: fabB [ECW_m2512]

41. 3-oxoacyl-[acyl-carrier-protein] reductase (n-C16:1), EC 1.1.1.100
   3-oxo-cis-palm-9-eoyl-[acyl-carrier protein] + H+ + NADPH => (R)-3-hydroxy-cis-palm-9-eoyl-[acyl-carrier protein] + NADP+  (cytosol)
   Genes: fabG [ECW_m1201]

42. 3-hydroxyacyl-[acyl-carrier-protein] dehydratase (n-C16:1), EC 4.2.1.61
   (R)-3-hydroxy-cis-palm-9-eoyl-[acyl-carrier protein] => H2O + Trans-3-cis-9-palmitoleoyl-[acyl-carrier protein]  (cytosol)
   Genes: fabZ [ECW_m0176] or fabA [ECW_m1064]

43. Enoyl-[acyl-carrier-protein] reductase (NADH) (n-C16:1), EC 1.3.1.9
   H+ + NADH + Trans-3-cis-9-palmitoleoyl-[acyl-carrier protein] => Cis-hexadec-9-enoyl-[acyl-carrier protein] (n-C16:1) + NAD+  (cytosol)
   Genes: fabI [ECW_m1384]

44. 3-oxoacyl-[acyl-carrier-protein] synthase (n-C18:1), EC 2.3.1.179
   H+ + Cis-hexadec-9-enoyl-[acyl-carrier protein] (n-C16:1) + Malonyl-[acyl-carrier protein] => 3-oxo-cis-vacc-11-enoyl-[acyl-carrier protein] + Acyl carrier protein + CO2  (cytosol)
   Genes: fabF [ECW_m1203]

45. 3-oxoacyl-[acyl-carrier-protein] reductase (n-C18:1), EC 1.1.1.100
   3-oxo-cis-vacc-11-enoyl-[acyl-carrier protein] + H+ + NADPH => (R)-3-hydroxy-cis-vacc-11-enoyl-[acyl-carrier protein] + NADP+  (cytosol)
   Genes: fabG [ECW_m1201]

46. 3-hydroxyacyl-[acyl-carrier-protein] dehydratase (n-C18:1), EC 4.2.1.61
   (R)-3-hydroxy-cis-vacc-11-enoyl-[acyl-carrier protein] => H2O + Trans-3-cis-11-vacceoyl-[acyl-carrier protein]  (cytosol)
   Genes: fabA [ECW_m1064] or fabZ [ECW_m0176]

47. Enoyl-[acyl-carrier-protein] reductase (NADH) (n-C18:1), EC 1.3.1.9
   H+ + NADH + Trans-3-cis-11-vacceoyl-[acyl-carrier protein] => NAD+ + Cis-octadec-11-enoyl-[acyl-carrier protein] (n-C18:1)  (cytosol)
   Genes: fabI [ECW_m1384]

48. Enoyl-[acyl-carrier-protein] reductase (NADPH) (n-C18:1), EC 1.3.1.10
   H+ + NADPH + Trans-3-cis-11-vacceoyl-[acyl-carrier protein] => NADP+ + Cis-octadec-11-enoyl-[acyl-carrier protein] (n-C18:1)  (cytosol)
   Genes: fabI [ECW_m1384]

49. Acyl-[acyl-carrier-protein] synthetase  (n-C16:0), EC 6.2.1.20
   Acyl carrier protein + ATP + Hexadecanoate (n-C16:0) => AMP + Palmitoyl-ACP (n-C16:0ACP) + Diphosphate  (cytosol)
   Genes: aas [ECW_m3079] and acpP [ECW_m1202]

50. Fatty-acyl-ACP hydrolase, EC 3.1.2.14
   H2O + Palmitoyl-ACP (n-C16:0ACP) => Acyl carrier protein + H+ + Hexadecanoate (n-C16:0)  (cytosol)
   Genes: acpH [ECW_m0473]

51. Acyl-[acyl-carrier-protein] synthetase  (n-C16:1)
   Acyl carrier protein + ATP + Hexadecenoate (n-C16:1) => AMP + Cis-hexadec-9-enoyl-[acyl-carrier protein] (n-C16:1) + Diphosphate  (cytosol)
   Genes: aas [ECW_m3079] and acpP [ECW_m1202]

52. Fatty-acyl-ACP hydrolase, EC 3.1.2.14
   H2O + Cis-hexadec-9-enoyl-[acyl-carrier protein] (n-C16:1) => Acyl carrier protein + H+ + Hexadecenoate (n-C16:1)  (cytosol)
   Genes: acpH [ECW_m0473]

53. Acyl-[acyl-carrier-protein] synthetase  (n-C18:1)
   Acyl carrier protein + ATP + Octadecenoate (n-C18:1) => AMP + Cis-octadec-11-enoyl-[acyl-carrier protein] (n-C18:1) + Diphosphate  (cytosol)
   Genes: aas [ECW_m3079] and acpP [ECW_m1202]

54. Acyl-[acyl-carrier-protein] synthetase  (n-C18:0), EC 6.2.1.20
   Acyl carrier protein + ATP + Octadecanoate (n-C18:0) => AMP + Octadecanoyl-ACP (n-C18:0ACP) + Diphosphate  (cytosol)
   Genes: aas [ECW_m3079] and acpP [ECW_m1202]

55. Acyl-[acyl-carrier-protein] synthetase  (n-C12:0), EC 6.2.1.
   Acyl carrier protein + ATP + Dodecanoate (n-C12:0) => AMP + Dodecanoyl-ACP (n-C12:0ACP) + Diphosphate  (cytosol)
   Genes: aas [ECW_m3079] and acpP [ECW_m1202]

56. Fatty-acyl-ACP hydrolase, EC 3.1.2.21
   Dodecanoyl-ACP (n-C12:0ACP) + H2O => Acyl carrier protein + Dodecanoate (n-C12:0) + H+  (cytosol)
   Genes: acpH [ECW_m0473]

57. Acyl-[acyl-carrier-protein] synthetase  (n-C10:0), EC 6.2.1.20
   Acyl carrier protein + ATP + Decanoate (n-C10:0) => AMP + Decanoyl-ACP (n-C10:0ACP) + Diphosphate  (cytosol)
   Genes: aas [ECW_m3079] and acpP [ECW_m1202]

58. Fatty-acyl-ACP hydrolase, EC 3.1.2.21
   Decanoyl-ACP (n-C10:0ACP) + H2O => Acyl carrier protein + Decanoate (n-C10:0) + H+  (cytosol)
   Genes: acpH [ECW_m0473]

59. Acyl-[acyl-carrier-protein] synthetase  (n-C8:0), EC 6.2.1.
   Acyl carrier protein + ATP + Octanoate (n-C8:0) => AMP + Octanoyl-ACP (n-C8:0ACP) + Diphosphate  (cytosol)
   Genes: aas [ECW_m3079] and acpP [ECW_m1202]

60. Fatty-acyl-ACP hydrolase, EC 3.1.2.21
   H2O + Octanoyl-ACP (n-C8:0ACP) => Acyl carrier protein + H+ + Octanoate (n-C8:0)  (cytosol)
   Genes: acpH [ECW_m0473]

61. Enoyl-[acyl-carrier-protein] reductase (NADPH) (n-C16:1), EC 1.3.1.10
   H+ + NADPH + Trans-3-cis-9-palmitoleoyl-[acyl-carrier protein] => Cis-hexadec-9-enoyl-[acyl-carrier protein] (n-C16:1) + NADP+  (cytosol)
   Genes: fabI [ECW_m1384]

62. Fatty-acyl-ACP hydrolase, EC 3.1.2.14
   H2O + Cis-tetradec-7-enoyl-[acyl-carrier protein] (n-C14:1) => Acyl carrier protein + H+ + Tetradecenoate (n-C14:1)  (cytosol)
   Genes: acpH [ECW_m0473]

63. Enoyl-[acyl-carrier-protein] reductase (NADPH) (n-C16:0), EC 1.3.1.10
   H+ + NADPH + Trans-Hexadec-2-enoyl-[acyl-carrier protein] => NADP+ + Palmitoyl-ACP (n-C16:0ACP)  (cytosol)
   Genes: fabI [ECW_m1384]

64. Enoyl-[acyl-carrier-protein] reductase (NADPH) (n-C14:0), EC 2.3.1.86
   H+ + NADPH + Trans-Tetradec-2-enoyl-[acyl-carrier protein] => Myristoyl-ACP (n-C14:0ACP) + NADP+  (cytosol)
   Genes: fabI [ECW_m1384]

65. Enoyl-[acyl-carrier-protein] reductase (NADPH) (n-C12:0), EC 2.3.1.86
   H+ + NADPH + Trans-Dodec-2-enoyl-[acyl-carrier protein] => Dodecanoyl-ACP (n-C12:0ACP) + NADP+  (cytosol)
   Genes: fabI [ECW_m1384]

66. Enoyl-[acyl-carrier-protein] reductase (NADPH) (n-C10:0), EC 2.3.1.86
   H+ + NADPH + Trans-Dec-2-enoyl-[acyl-carrier protein] => Decanoyl-ACP (n-C10:0ACP) + NADP+  (cytosol)
   Genes: fabI [ECW_m1384]

67. Trans-2-decenoyl-ACP isomerase
   Trans-Dec-2-enoyl-[acyl-carrier protein] <=> Cis-dec-3-enoyl-[acyl-carrier protein] (n-C10:1)  (cytosol)
   Genes: fabA [ECW_m1064]

68. 3-oxoacyl-[acyl-carrier-protein] synthase (n-C12:1), EC 2.3.1.41
   Cis-dec-3-enoyl-[acyl-carrier protein] (n-C10:1) + H+ + Malonyl-[acyl-carrier protein] => 3-oxo-cis-dodec-5-enoyl-[acyl-carrier protein] + Acyl carrier protein + CO2  (cytosol)
   Genes: fabB [ECW_m2512]

69. 3-oxoacyl-[acyl-carrier-protein] reductase (n-C12:1), EC 1.1.1.100
   3-oxo-cis-dodec-5-enoyl-[acyl-carrier protein] + H+ + NADPH => (R)-3-hydroxy-cis-dodec-5-enoyl-[acyl-carrier protein] + NADP+  (cytosol)
   Genes: fabG [ECW_m1201]

70. 3-hydroxyacyl-[acyl-carrier-protein] dehydratase (n-C12:1), EC 4.2.1.61
   (R)-3-hydroxy-cis-dodec-5-enoyl-[acyl-carrier protein] => H2O + Trans-3-cis-5-dodecenoyl-[acyl-carrier protein]  (cytosol)
   Genes: fabZ [ECW_m0176] or fabA [ECW_m1064]

71. Enoyl-[acyl-carrier-protein] reductase (NADH) (n-C12:1), EC 1.3.1.9
   H+ + NADH + Trans-3-cis-5-dodecenoyl-[acyl-carrier protein] => Cis-dodec-5-enoyl-[acyl-carrier protein] (n-C12:1) + NAD+  (cytosol)
   Genes: fabI [ECW_m1384]

72. 3-oxoacyl-[acyl-carrier-protein] synthase (n-C14:1), EC 2.3.1.41
   Cis-dodec-5-enoyl-[acyl-carrier protein] (n-C12:1) + H+ + Malonyl-[acyl-carrier protein] => 3-oxo-cis-myristol-7-eoyl-[acyl-carrier protein] + Acyl carrier protein + CO2  (cytosol)
   Genes: fabB [ECW_m2512]

73. 3-oxoacyl-[acyl-carrier-protein] reductase (n-C14:1), EC 1.1.1.100
   3-oxo-cis-myristol-7-eoyl-[acyl-carrier protein] + H+ + NADPH => (R)-3-hydroxy-cis-myristol-7-eoyl-[acyl-carrier protein] + NADP+  (cytosol)
   Genes: fabG [ECW_m1201]

74. 3-hydroxyacyl-[acyl-carrier-protein] dehydratase (n-C14:1), EC 4.2.1.61
   (R)-3-hydroxy-cis-myristol-7-eoyl-[acyl-carrier protein] => H2O + Trans-3-cis-7-myristoleoyl-[acyl-carrier protein]  (cytosol)
   Genes: fabA [ECW_m1064] or fabZ [ECW_m0176]

75. Enoyl-[acyl-carrier-protein] reductase (NADH) (n-C14:1), EC 1.3.1.9
   H+ + NADH + Trans-3-cis-7-myristoleoyl-[acyl-carrier protein] => NAD+ + Cis-tetradec-7-enoyl-[acyl-carrier protein] (n-C14:1)  (cytosol)
   Genes: fabI [ECW_m1384]

76. Enoyl-[acyl-carrier-protein] reductase (NADPH) (n-C14:1), EC 1.3.1.10
   H+ + NADPH + Trans-3-cis-7-myristoleoyl-[acyl-carrier protein] => NADP+ + Cis-tetradec-7-enoyl-[acyl-carrier protein] (n-C14:1)  (cytosol)
   Genes: fabI [ECW_m1384]

77. Enoyl-[acyl-carrier-protein] reductase (NADPH) (n-C12:1), EC 1.3.1.10
   H+ + NADPH + Trans-3-cis-5-dodecenoyl-[acyl-carrier protein] => Cis-dodec-5-enoyl-[acyl-carrier protein] (n-C12:1) + NADP+  (cytosol)
   Genes: fabI [ECW_m1384]

78. Enoyl-[acyl-carrier-protein] reductase (NADPH) (n-C8:0), EC 2.3.1.86
   H+ + NADPH + Trans-Oct-2-enoyl-[acyl-carrier protein] => NADP+ + Octanoyl-ACP (n-C8:0ACP)  (cytosol)
   Genes: fabI [ECW_m1384]

79. Enoyl-[acyl-carrier-protein] reductase (NADPH) (n-C6:0), EC 2.3.1.86
   H+ + NADPH + Trans-Hex-2-enoyl-[acyl-carrier protein] => Hexanoyl-ACP (n-C6:0ACP) + NADP+  (cytosol)
   Genes: fabI [ECW_m1384]

80. Enoyl-[acyl-carrier-protein] reductase (NADPH) (n-C4:0), EC 2.3.1.86
   But-2-enoyl-[acyl-carrier protein] + H+ + NADPH => Butyryl-ACP (n-C4:0ACP) + NADP+  (cytosol)
   Genes: fabI [ECW_m1384]

81. Fatty-acid-CoA ligase (decanoate transport via vectoral Co-A coupling)
   ATP [cytosol] + CoA [cytosol] + Decanoate (n-C10:0) [periplasm] + H+ [periplasm] => AMP [cytosol] + Decanoyl-CoA (n-C10:0CoA) [cytosol] + H+ [cytosol] + Diphosphate [cytosol]
   Genes: fadD [ECW_m1975] or fadK [ECW_m1870]

82. Fatty-acid-CoA thioesterase (decanoate), EC 3.1.2.2
   Decanoyl-CoA (n-C10:0CoA) + H2O => CoA + Decanoate (n-C10:0) + H+  (cytosol)
   Genes: tesB [ECW_m0524]

83. Fatty-acid-CoA ligase (dodecanoate transport via vectoral Co-A coupling)
   ATP [cytosol] + CoA [cytosol] + Dodecanoate (n-C12:0) [periplasm] + H+ [periplasm] => AMP [cytosol] + Dodecanoyl-CoA (n-C12:0CoA) [cytosol] + H+ [cytosol] + Diphosphate [cytosol]
   Genes: fadK [ECW_m1870] or fadD [ECW_m1975]

84. Fatty-acid-CoA thioesterase (dodecanoate), EC 3.1.2.2
   Dodecanoyl-CoA (n-C12:0CoA) + H2O => CoA + Dodecanoate (n-C12:0) + H+  (cytosol)
   Genes: tesB [ECW_m0524]

85. Fatty-acid-CoA ligase (tetradecanoate transport via vectoral Co-A coupling)
   ATP [cytosol] + CoA [cytosol] + H+ [periplasm] + Tetradecanoate (n-C14:0) [periplasm] => AMP [cytosol] + H+ [cytosol] + Diphosphate [cytosol] + Tetradecanoyl-CoA (n-C14:0CoA) [cytosol]
   Genes: fadK [ECW_m1870] or fadD [ECW_m1975]

86. Fatty-acid-CoA thioesterase (tetradecanoate), EC 3.1.2.2
   H2O + Tetradecanoyl-CoA (n-C14:0CoA) => CoA + H+ + Tetradecanoate (n-C14:0)  (cytosol)
   Genes: tesB [ECW_m0524]

87. Fatty-acid-CoA ligase (tetradecenoate transport via vectoral Co-A coupling)
   ATP [cytosol] + CoA [cytosol] + H+ [periplasm] + Tetradecenoate (n-C14:1) [periplasm] => AMP [cytosol] + H+ [cytosol] + Diphosphate [cytosol] + Tetradecenoyl-CoA (n-C14:1CoA) [cytosol]
   Genes: fadK [ECW_m1870] or fadD [ECW_m1975]

88. Fatty-acid-CoA thioesterase (tetradecenoate)
   H2O + Tetradecenoyl-CoA (n-C14:1CoA) => CoA + H+ + Tetradecenoate (n-C14:1)  (cytosol)
   Genes: tesB [ECW_m0524]

89. Fatty-acid-CoA ligase (hexadecanoate transport via vectoral Co-A coupling)
   ATP [cytosol] + CoA [cytosol] + H+ [periplasm] + Hexadecanoate (n-C16:0) [periplasm] => AMP [cytosol] + H+ [cytosol] + Palmitoyl-CoA (n-C16:0CoA) [cytosol] + Diphosphate [cytosol]
   Genes: fadK [ECW_m1870] or fadD [ECW_m1975]

90. Fatty-acid-CoA thioesterase (hexadecanoate), EC 3.1.2.22, 3.1.2.2
   H2O + Palmitoyl-CoA (n-C16:0CoA) => CoA + H+ + Hexadecanoate (n-C16:0)  (cytosol)
   Genes: tesB [ECW_m0524]

91. Fatty-acid-CoA ligase (hexadecenoate transport via vectoral Co-A coupling)
   ATP [cytosol] + CoA [cytosol] + H+ [periplasm] + Hexadecenoate (n-C16:1) [periplasm] => AMP [cytosol] + H+ [cytosol] + Hexadecenoyl-CoA (n-C16:1CoA) [cytosol] + Diphosphate [cytosol]
   Genes: fadD [ECW_m1975] or fadK [ECW_m1870]

92. Fatty-acid-CoA thioesterase (hexadecenoate)
   H2O + Hexadecenoyl-CoA (n-C16:1CoA) => CoA + H+ + Hexadecenoate (n-C16:1)  (cytosol)
   Genes: tesB [ECW_m0524]

93. Fatty-acid-CoA ligase (octadecanoate transport via vectoral Co-A coupling)
   ATP [cytosol] + CoA [cytosol] + H+ [periplasm] + Octadecanoate (n-C18:0) [periplasm] => AMP [cytosol] + H+ [cytosol] + Diphosphate [cytosol] + Stearoyl-CoA (n-C18:0CoA) [cytosol]
   Genes: fadK [ECW_m1870] or fadD [ECW_m1975]

94. Fatty-acid-CoA thioesterase (octadecanoate), EC 3.1.2.2
   H2O + Stearoyl-CoA (n-C18:0CoA) => CoA + H+ + Octadecanoate (n-C18:0)  (cytosol)
   Genes: tesB [ECW_m0524]

95. Fatty-acid-CoA ligase (octadecenoate transport via vectoral Co-A coupling)
   ATP [cytosol] + CoA [cytosol] + H+ [periplasm] + Octadecenoate (n-C18:1) [periplasm] => AMP [cytosol] + H+ [cytosol] + Octadecenoyl-CoA (n-C18:1CoA) [cytosol] + Diphosphate [cytosol]
   Genes: fadD [ECW_m1975] or fadK [ECW_m1870]

96. Fatty-acid-CoA thioesterase (octadecenoate)
   H2O + Octadecenoyl-CoA (n-C18:1CoA) => CoA + H+ + Octadecenoate (n-C18:1)  (cytosol)
   Genes: tesB [ECW_m0524]

97. Fatty-acid-CoA ligase (hexanoate transport via vectoral Co-A coupling)
   ATP [cytosol] + CoA [cytosol] + H+ [periplasm] + Hexanoate (n-C6:0) [periplasm] => AMP [cytosol] + H+ [cytosol] + Hexanoyl-CoA (n-C6:0CoA) [cytosol] + Diphosphate [cytosol]
   Genes: fadD [ECW_m1975] or fadK [ECW_m1870]

98. Fatty-acid-CoA thioesterase (hexanoate)
   H2O + Hexanoyl-CoA (n-C6:0CoA) => CoA + H+ + Hexanoate (n-C6:0)  (cytosol)
   Genes: tesB [ECW_m0524]

99. Fatty-acid-CoA ligase (octanoate transport via vectoral Co-A coupling)
   ATP [cytosol] + CoA [cytosol] + H+ [periplasm] + Octanoate (n-C8:0) [periplasm] => AMP [cytosol] + H+ [cytosol] + Octanoyl-CoA (n-C8:0CoA) [cytosol] + Diphosphate [cytosol]
   Genes: fadD [ECW_m1975] or fadK [ECW_m1870]

100. Fatty-acid-CoA thioesterase (octanoate)
   H2O + Octanoyl-CoA (n-C8:0CoA) => CoA + H+ + Octanoate (n-C8:0)  (cytosol)
   Genes: tesB [ECW_m0524]

101. Ethanolamine ammonia-lyase, EC 4.3.1.7
   Ethanolamine => Acetaldehyde + Ammonium  (cytosol)
   Genes: eutC [ECW_m2668] and eutB [ECW_m2669]

102. Glucosamine-1-phosphate N-acetyltransferase, EC 2.3.1.4, 2.3.1.157
   Acetyl-CoA + D-Glucosamine 1-phosphate => N-Acetyl-D-glucosamine 1-phosphate + CoA + H+  (cytosol)
   Genes: glmU [ECW_m4033]

103. UDP-N-acetylglucosamine diphosphorylase, EC 2.7.7.23
   N-Acetyl-D-glucosamine 1-phosphate + H+ + UTP => Diphosphate + UDP-N-acetyl-D-glucosamine  (cytosol)
   Genes: glmU [ECW_m4033]

104. UDP-N-acetylglucosamine:undecaprenylphosphate N-acetylglucosamine -1-phosphate transferase
   UDP-N-acetyl-D-glucosamine + Undecaprenyl phosphate => UMP + Undecaprenyl diphospho N-acetyl-glucosamine  (cytosol)
   Genes: rfe [ECW_m4082]

105. UDP-N-acetyl-D-mannosaminuronic acid transferase, EC 2.4.1.180
   UDP-N-acetyl-D-mannosaminouronate + Undecaprenyl diphospho N-acetyl-glucosamine => H+ + UDP + Undecaprenyl-diphospho-N-acetylglucosamine-N-acetylmannosaminuronate  (cytosol)
   Genes: rffM [ECW_m4093]

106. DTDP-N-4-acetamido-4,6-dideoxy-D-galactose transferase, EC 2.4.1.325
   DTDP-4-acetamido-4,6-dideoxy-D-galactose + Undecaprenyl-diphospho-N-acetylglucosamine-N-acetylmannosaminuronate => DTDP + H+ + Undecaprenyl-diphospho N-acetylglucosamine-N-acetylmannosaminuronate-N-acetamido-4,6-dideoxy-D-galactose  (cytosol)
   Genes: rffT [ECW_m4091]

107. UDP-N-acetylglucosamine 2-epimerase, EC 5.1.3.14
   UDP-N-acetyl-D-glucosamine <=> UDP-N-acetyl-D-mannosamine  (cytosol)
   Genes: rffE [ECW_m4084]

108. UDP-N-acetyl-D-mannosamine oxidoreductase, EC 1.1.1.336
   H2O + 2 NAD+ + UDP-N-acetyl-D-mannosamine => 3 H+ + 2 NADH + UDP-N-acetyl-D-mannosaminouronate  (cytosol)
   Genes: rffD [ECW_m4085]

109. UDP-N-acetylglucosamine 1-carboxyvinyltransferase, EC 2.5.1.7
   Phosphoenolpyruvate + UDP-N-acetyl-D-glucosamine => Phosphate + UDP-N-acetyl-3-O-(1-carboxyvinyl)-D-glucosamine  (cytosol)
   Genes: murA [ECW_m3461]

110. UDP-N-acetylenolpyruvoylglucosamine reductase, EC 1.3.1.98
   H+ + NADPH + UDP-N-acetyl-3-O-(1-carboxyvinyl)-D-glucosamine => NADP+ + UDP-N-acetylmuramate  (cytosol)
   Genes: murB [ECW_m4330]

111. UDP-N-acetylmuramoyl-L-alanine synthetase, EC 6.3.2.8
   L-Alanine + ATP + UDP-N-acetylmuramate => ADP + H+ + Phosphate + UDP-N-acetylmuramoyl-L-alanine  (cytosol)
   Genes: murC [ECW_m0090]

112. UDP-N-acetylmuramoyl-L-alanyl-D-glutamate synthetase, EC 6.3.2.9
   ATP + D-Glutamate + UDP-N-acetylmuramoyl-L-alanine => ADP + H+ + Phosphate + UDP-N-acetylmuramoyl-L-alanyl-D-glutamate  (cytosol)
   Genes: murD [ECW_m0087]

113. UDP-N-acetylmuramoyl-L-alanyl-D-glutamyl-meso-2,6-diaminopimelate synthetase, EC 6.3.2.13
   Meso-2,6-Diaminoheptanedioate + ATP + UDP-N-acetylmuramoyl-L-alanyl-D-glutamate => ADP + H+ + Phosphate + UDP-N-acetylmuramoyl-L-alanyl-D-gamma-glutamyl-meso-2,6-diaminopimelate  (cytosol)
   Genes: murE [ECW_m0084]

114. Glucose-1-phosphate thymidylyltransferase, EC 2.7.7.24
   DTTP + D-Glucose 1-phosphate + H+ => DTDPglucose + Diphosphate  (cytosol)
   Genes: Deleted [deleted] or rffH [ECW_m4087]

115. DTDPglucose 4,6-dehydratase, EC 4.2.1.46
   DTDPglucose => DTDP-4-dehydro-6-deoxy-D-glucose + H2O  (cytosol)
   Genes: rffG [ECW_m4086] or Deleted [deleted]

116. DTDP-4-amino-4,6-dideoxy-D-glucose transaminase, EC 2.6.1.59
   DTDP-4-dehydro-6-deoxy-D-glucose + L-Glutamate => 2-Oxoglutarate + DTDP-4-amino-4,6-dideoxy-D-galactose  (cytosol)
   Genes: rffA [ECW_m4089]

117. DTDP-4-amino-4,6-dideoxy-D-glucose acetyltransferase, EC 2.3.1.210
   Acetyl-CoA + DTDP-4-amino-4,6-dideoxy-D-galactose => CoA + DTDP-4-acetamido-4,6-dideoxy-D-galactose + H+  (cytosol)
   Genes: rffC [ECW_m4088]

118. UTP-glucose-1-phosphate uridylyltransferase (irreversible), EC 2.7.7.9, 2.7.7.64
   D-Glucose 1-phosphate + H+ + UTP => Diphosphate + UDPglucose  (cytosol)
   Genes: galU [ECW_m1328]

119. UDPglucose 6-dehydrogenase, EC 1.1.1.22
   H2O + 2 NAD+ + UDPglucose => 3 H+ + 2 NADH + UDP-D-glucuronate  (cytosol)
   Genes: ugd [ECW_m2188]

120. Glutamine-fructose-6-phosphate transaminase, EC 2.6.1.16
   D-Fructose 6-phosphate + L-Glutamine => D-Glucosamine 6-phosphate + L-Glutamate  (cytosol)
   Genes: glmS [ECW_m4032]

121. Phosphoglucosamine mutase, EC 5.4.2.10
   D-Glucosamine 1-phosphate <=> D-Glucosamine 6-phosphate  (cytosol)
   Genes: glmM [ECW_m3448]

122. Glutamate racemase, EC 5.1.1.3
   D-Glutamate <=> L-Glutamate  (cytosol)
   Genes: murI [ECW_m4325]

123. Myo-inositol 1-phosphatase, EC 3.1.3.25
   H2O + 1D-myo-Inositol 1-phosphate => Myo-Inositol + Phosphate  (cytosol)
   Genes: suhB [ECW_m2759]

124. Undecaprenyl-diphosphatase
   H2O + Undecaprenyl diphosphate => H+ + Phosphate + Undecaprenyl phosphate  (cytosol)
   Genes: ybjG [ECW_m0899] or pgpB [ECW_m1372] or uppP [ECW_m3324]

125. Undecaprenyl-diphosphatase (periplasm)
   H2O + Undecaprenyl diphosphate => H+ + Phosphate + Undecaprenyl phosphate  (periplasm)
   Genes: pgpB [ECW_m1372] or uppP [ECW_m3324] or ybjG [ECW_m0899]

126. GDP-4-dehydro-6-deoxy-D-mannose epimerase, EC 5
   GDP-4-dehydro-6-deoxy-D-mannose => GDP-4-oxo-L-fucose  (cytosol)
   Genes: fcl [ECW_m2209]

127. GDP-4-oxo-L-fucose reductase, EC 1.1.1.271
   GDP-4-oxo-L-fucose + H+ + NADPH => GDP-L-fucose + NADP+  (cytosol)
   Genes: fcl [ECW_m2209]

128. GDP-mannose mannosyl hydrolase
   GDP-D-mannose + H2O => GDP + H+ + D-Mannose  (cytosol)
   Genes: wcaH [ECW_m2208]

129. GDP-mannose phyrophosphatase, EC 3.6.1.-, 3.6.1.21
   GDP-D-mannose + H2O => GMP + 2 H+ + D-Mannose 1-phosphate  (cytosol)
   Genes: nudK [ECW_m2686]

130. Mannose-1-phosphate guanylyltransferase (GDP), EC 2.7.7.22
   GDP + H+ + D-Mannose 1-phosphate => GDP-D-mannose + Phosphate  (cytosol)
   Genes: cpsB [ECW_m2206]

131. GDP-D-mannose dehydratase, EC 4.2.1.47
   GDP-D-mannose => GDP-4-dehydro-6-deoxy-D-mannose + H2O  (cytosol)
   Genes: gmd [ECW_m2210]